Zdhhc7, zinc finger, DHHC domain containing 7 (Mus musculus)
============================================================

Lipid-related gene in the LIPID MAPS Proteome Database (LMP002113). Gene ID 102193. UniProt Q91WU6.

Synonyms: AL024087; Gramp2
Map Location: 8 E1 8
EC Number: 2.3.1.225
Catalytic Activity: Palmitoyl-CoA + [protein]-L-cysteine = [protein]-S-palmitoyl-L-cysteine + CoA.
Function: Palmitoylates sex steroid hormone receptors, including ESR1, PGR and AR, thereby regulating their targeting to the plasma membrane. This affects rapid intracellular signaling by sex hormones via ERK and AKT kinases and the generation of cAMP, but does not affect that mediated by their nuclear receptors (By similarity). Palmitoyltransferase with broad specificity. Palmitoylates SNAP25 and DLG4/PSD95. May palmitoylate GABA receptors on their gamma subunit (GABRG1, GABRG2 and GABRG3) and regulate their synaptic clustering and/or cell surface stability. {ECO:0000250, ECO:0000269 PubMed:15229235, ECO:0000269 PubMed:15603741}.
Similarity: Belongs to the DHHC palmitoyltransferase family. {ECO:0000305}.
Similarity: Contains 1 DHHC-type zinc finger. {ECO:0000255 PROSITE-ProRule:PRU00067}.
Subcellular Location: Membrane {ECO:0000305}; Multi-pass membrane protein {ECO:0000305}. Golgi apparatus {ECO:0000250}.
Tissue Specificity: Ubiquitously expressed, with highest levels in liver, kidney and brain. Expressed in all brain regions. {ECO:0000269 PubMed:15603741}.
GO function: palmitoyltransferase activity (IDA); protein-cysteine S-palmitoyltransferase activity (IEA); zinc ion binding (IEA)
GO process: peptidyl-L-cysteine S-palmitoylation (ISS); protein palmitoylation (IDA)
GO component: Golgi apparatus (ISS); integral component of membrane (IEA)
Domains: Zinc finger, DHHC-type, palmitoyltransferase